Alzheimer's disease
Organism: Homo sapiens. WikiPathways WP5124.
Classified as: disease pathway; Alzheimer's disease; neuron; Alzheimer's disease pathway

This pathway displays current genes, proteolytic events and other processes associated with the progression of Alzheimer's disease. Note: mitochondrial associated genes Cx I through Cx V are not currently included, as these correspond to over a hundred distinct factors. 

Adapted from KEGG.

How the pathway is wired (the order is not curated; it follows the arrows of the diagram):
1. APP-C83 leads to P3 peptide (APP) (dashed line)
2. APP-C83 leads to APP intracellular domain [neuron] (catalysed by (PSENEN, PSEN1, NCSTN, APH1A, PSEN2, APH1B); dashed line)
3. MAPT [neuron] is converted to Neurofibrillary tangles [neuron]
4. Neurofibrillary tangles [neuron] inhibits Cx I [mitochondria]
5. APP -- NAE1 [neuron]
6. APP -- APBB1 [neuron]
7. APP inhibits GAPDH [neuron]
8. APP leads to APP-C99 [neuron] + APP-C83 + sAPP beta (catalysed by BACE1 [neuron]; dashed line)
9. NAE1 [neuron] leads to [Apoptosis] [neuron] (dashed line)
10. APBB1 [neuron] leads to [APP processing] [neuron] (dashed line)
11. GAPDH [neuron] leads to Decreased energy production? [neuron] (dashed line)
12. APP-C99 [neuron] leads to Amyloid beta (beta-amyloid protein 40, beta-amyloid protein 42) (dashed line)
13. APP-C99 [neuron] leads to APP intracellular domain [neuron] (catalysed by (PSENEN, PSEN1, NCSTN, APH1A, PSEN2, APH1B); dashed line)
14. Amyloid beta (beta-amyloid protein 40, beta-amyloid protein 42) leads to Oligomeric intracellular AB (beta-amyloid protein 40, beta-amyloid protein 42) (dashed line)
15. Amyloid beta (beta-amyloid protein 40, beta-amyloid protein 42) leads to Degradation (catalysed by IDE (itself inhibited by Sequestration of IDE), MME; dashed line)
16. Amyloid beta (beta-amyloid protein 40, beta-amyloid protein 42) leads to (LPL, APOE)
17. Amyloid beta (beta-amyloid protein 40, beta-amyloid protein 42) leads to Oligomeric amyloid beta (beta-amyloid protein 40, beta-amyloid protein 42) (dashed line)
18. Oligomeric intracellular AB (beta-amyloid protein 40, beta-amyloid protein 42) inhibits Cx IV [mitochondria]
19. Oligomeric intracellular AB (beta-amyloid protein 40, beta-amyloid protein 42) inhibits HSD17B10 [mitochondria]
20. Oligomeric intracellular AB (beta-amyloid protein 40, beta-amyloid protein 42) is converted to PPID [mitochondria]
21. Cx IV [mitochondria] leads to ATP depletion; Fall in mitochondrial membrane potential; Increased ROS (dashed line)
22. ATP depletion; Fall in mitochondrial membrane potential; Increased ROS leads to Cell death [neuron] (dashed line)
23. HSD17B10 [mitochondria] leads to ATP depletion; Fall in mitochondrial membrane potential; Increased ROS (dashed line)
24. (LPL, APOE) leads to LRP1 (PMID 30741722)
25. LRP1 leads to Concentrated into endosome/lysosome [neuron] (dashed line)
26. Concentrated into endosome/lysosome [neuron] leads to AB aggregation [neuron]
27. Oligomeric amyloid beta (beta-amyloid protein 40, beta-amyloid protein 42) leads to (FAS, TNFRSF1A)
28. Oligomeric amyloid beta (beta-amyloid protein 40, beta-amyloid protein 42) leads to GPCR
29. Oligomeric amyloid beta (beta-amyloid protein 40, beta-amyloid protein 42) leads to Aggr. amyloid
30. Oligomeric amyloid beta (beta-amyloid protein 40, beta-amyloid protein 42) leads to GRIN1:GRIN2A:GRIN2B:GRIN2C:GRIN2D complex
31. Oligomeric amyloid beta (beta-amyloid protein 40, beta-amyloid protein 42) leads to CACNA1C (CACNA1C-IT2):CACNA1D:CACNA1F:CACNA1S complex
32. Oligomeric amyloid beta (beta-amyloid protein 40, beta-amyloid protein 42) leads to Senile plaque (dashed line)
33. Oligomeric amyloid beta (beta-amyloid protein 40, beta-amyloid protein 42) leads to CHRNA7 [neuron]
34. Oligomeric amyloid beta (beta-amyloid protein 40, beta-amyloid protein 42) leads to (DKK1, DKK2, DKK4) (dashed line)
35. Oligomeric amyloid beta (beta-amyloid protein 40, beta-amyloid protein 42) leads to RAGE (AGER) [neuron]
36. Oligomeric amyloid beta (beta-amyloid protein 40, beta-amyloid protein 42) leads to Hydrogen peroxide (also taking part, side not shown in the drawing: Fe²⁺, Cu⁺)
37. (FAS, TNFRSF1A) leads to FADD [neuron]
38. FADD [neuron] leads to CASP8 [neuron]
39. CASP8 [neuron] leads to BID [neuron]
40. CASP8 [neuron] leads to CASP3 [neuron]
41. CASP3 [neuron] leads to Cell death [neuron] (dashed line)
42. GPCR leads to GNAQ [neuron]
43. GNAQ [neuron] leads to (PLCB1 (LOC105372522), PLCB2, PLCB3, PLCB4)
44. (PLCB1 (LOC105372522), PLCB2, PLCB3, PLCB4) leads to IP3 [neuron]
45. IP3 [neuron] leads to (ITPR1, ITPR2, ITPR3)
46. (ITPR1, ITPR2, ITPR3) leads to Ca²⁺ [neuron]
47. Ca²⁺ [neuron] leads to Ca²⁺ [mitochondria] (catalysed by MCU [mitochondria]; dashed line)
48. Ca²⁺ [neuron] leads to (CALM1, CALM2, CALM3, CALML3, CALML5, CALML4, CALML6)
49. Ca²⁺ [neuron] leads to (MAPK1, MAPK3) (dashed line)
50. Ca²⁺ [neuron] leads to PPP3CA:PPP3CB:PPP3CC:PPP3R1:PPP3R2 complex
51. Ca²⁺ [neuron] leads to (CAPN1, CAPN2)
52. Ca²⁺ [neuron] leads to NOS1 [neuron]
53. (CALM1, CALM2, CALM3, CALML3, CALML5, CALML4, CALML6) leads to (PPP3CA, PPP3CB, PPP3CC, PPP3R1, PPP3R2)
54. (PPP3CA, PPP3CB, PPP3CC, PPP3R1, PPP3R2) leads to BAD {P} [neuron]
55. (MAPK1, MAPK3) leads to CASP3 [neuron]
56. PPP3CA:PPP3CB:PPP3CC:PPP3R1:PPP3R2 complex leads to GSK3B [neuron]
57. GSK3B [neuron] leads to MAPT {P} [neuron] (PMID 27807401)
58. MAPT {P} [neuron] leads to (Tau-p)n [neuron] (dashed line)
59. (Tau-p)n [neuron] leads to Paired helical filaments [neuron] (dashed line)
60. (Tau-p)n [neuron] inhibits Microtubule (TUBA1B, TUBA3E, TUBA3D, TUBA8, TUBA4A, TUBA3C, TUBA1A, TUBAL3, TUBA1C, TUBB3, TUBB4A, TUBB4B, TUBB, TUBB8, TUBB2B, TUBB2A, TUBB1, TUBB6)
61. Paired helical filaments [neuron] leads to Neurofibrillary tangles [neuron] (dashed line)
62. Neurofibrillary tangles [neuron] leads to Cell death [neuron] (dashed line)
63. NOS1 [neuron] leads to NO [neuron]
64. NO [neuron] leads to ONOO- [neuron]
65. ONOO- [neuron] leads to Mitochondrial dysfunction ([Protein oxidation], [Apoptosis], [DNA damage], [Inflammation], [Lipid peroxidation]) (dashed line)
66. Mitochondrial dysfunction ([Protein oxidation], [Apoptosis], [DNA damage], [Inflammation], [Lipid peroxidation]) leads to Cell death [neuron] (dashed line)
67. GRIN1:GRIN2A:GRIN2B:GRIN2C:GRIN2D complex catalyses GRIN2D [neuron]
68. Senile plaque leads to cell
69. (DKK1, DKK2, DKK4) inhibits Wnt (WNT3A, WNT7A, WNT11, WNT1, WNT5B, WNT2, WNT2B, WNT6, WNT5A, WNT16, WNT4, WNT3, WNT10B, WNT7B, WNT10A) (PMID 27807401)
70. Wnt (WNT3A, WNT7A, WNT11, WNT1, WNT5B, WNT2, WNT2B, WNT6, WNT5A, WNT16, WNT4, WNT3, WNT10B, WNT7B, WNT10A) leads to (FZD3, FZD8, LRP5, FZD10, FZD7, FZD4 (SFRP4), FZD1, LRP6, FZD6, FZD5, FZD9, FZD2)
71. (FZD3, FZD8, LRP5, FZD10, FZD7, FZD4 (SFRP4), FZD1, LRP6, FZD6, FZD5, FZD9, FZD2) leads to DVL3:FRAT1:CSNK1E:DVL2:DVL1:FRAT2:TPTEP2-CSNK1E complex
72. DVL3:FRAT1:CSNK1E:DVL2:DVL1:FRAT2:TPTEP2-CSNK1E complex inhibits GSK3B [neuron]
73. GSK3B [neuron] leads to MAPT {P} [neuron]
74. GSK3B [neuron] inhibits CTNNB1 {P at Thr41, P at Ser33, P at Ser37} [neuron]
75. RAGE (AGER) [neuron] leads to (NRAS, KRAS, HRAS)
76. RAGE (AGER) [neuron] leads to (CYBB, NOX1, NOX4)
77. (NRAS, KRAS, HRAS) leads to (RAF1, ARAF, BRAF)
78. (RAF1, ARAF, BRAF) leads to (MAP2K1 {P at Ser222, P at Ser218}, MAP2K2 {P at Ser226, P at Ser222})
79. (MAP2K1 {P at Ser222, P at Ser218}, MAP2K2 {P at Ser226, P at Ser222}) leads to (MAPK1 {P at Thr185, P at Tyr187}, MAPK3 {P at Tyr204, P at Thr202})
80. (MAPK1 {P at Thr185, P at Tyr187}, MAPK3 {P at Tyr204, P at Thr202}) leads to (NFKB1, RELA)
81. (NFKB1, RELA) leads to (NOS2, TNF, IL1A, IL1B, PTGS2, IL6, CSF1)
82. (NOS2, TNF, IL1A, IL1B, PTGS2, IL6, CSF1) leads to Reduction in LTP [neuron]
83. (CYBB, NOX1, NOX4) leads to Superoxide [neuron]
84. Superoxide [neuron] leads to (NFKB1, RELA)
85. Hydrogen peroxide leads to Neuronal Injury [neuron] (dashed line)
86. APP intracellular domain [neuron] leads to ([Induction of apoptosis], [Modulation of gene expression]) (dashed line)
87. ([Induction of apoptosis], [Modulation of gene expression]) leads to Cell death [neuron] (dashed line)
88. Insulin resistance leads to Hyperinsulinemia
89. Hyperinsulinemia leads to Sequestration of IDE
90. (RTN3, RTN4) inhibits BACE1 [neuron]
91. MPTP (PPIF:SLC25A4:SLC25A5:SLC25A6:VDAC1:VDAC2:VDAC3:SLC25A31 complex) leads to CYCS [neuron] (promoted by BAD {P} [neuron], BID [neuron]; dashed line)
92. CYCS [neuron] leads to CASP9 [neuron]
93. CASP9 [neuron] leads to CASP3 [neuron]
94. APAF1 [neuron] leads to CASP9 [neuron]
95. Ca²⁺ leads to Ca²⁺ [neuron] + ER stress [neuron] + IL1B + TNF (promoted by Anterograde cargo)
96. SNCA leads to NAC fragment (SNCA) (dashed line)
97. NAC fragment (SNCA) leads to Senile plaque (dashed line)
98. Ca²⁺ [neuron] leads to Ca²⁺ [neuron] (catalysed by (ATP2A2, ATP2A1, ATP2A3); PMID 29890840)
99. (PSEN1, PSEN2) leads to RYR3 [neuron]
100. (PSEN1, PSEN2) leads to (ITPR1, ITPR2, ITPR3)
101. (PSEN1, PSEN2) inhibits EIF2AK3 [neuron]
102. (PSEN1, PSEN2) inhibits ERN1 [neuron]
103. (PSEN1, PSEN2) inhibits ATF6 [neuron] (dashed line)
104. RYR3 [neuron] leads to Ca²⁺ [neuron]
105. EIF2AK3 [neuron] leads to EIF2S1 [neuron]
106. EIF2S1 [neuron] leads to ATF4 [neuron]
107. ATF4 [neuron] leads to Antioxidant responses Amino acid metabolism (DDIT3)
108. ERN1 [neuron] leads to XBP1 [neuron]
109. ERN1 [neuron] -- TRAF2 [neuron]
110. XBP1 [neuron] leads to ER chaperones ERAD [neuron]
111. TRAF2 [neuron] leads to MAP3K5 [neuron]
112. MAP3K5 [neuron] leads to MAP2K7 [neuron]
113. MAP2K7 [neuron] leads to (MAPK8 {P at Tyr185, P at Thr183}, MAPK10 {P at Ser407}, MAPK9 {P at Thr183, P at Ser407, P at Thr404})
114. (MAPK8 {P at Tyr185, P at Thr183}, MAPK10 {P at Ser407}, MAPK9 {P at Thr183, P at Ser407, P at Thr404}) leads to Cell death [neuron] (dashed line)
115. ATF6 [neuron] leads to p50 ATF6 [neuron]
116. p50 ATF6 [neuron] leads to ER chaperones (DDIT3, XBP1)
117. (beta-amyloid protein 40, beta-amyloid protein 42) inhibits 20S proteasome catalytic core (p45); 19S regulator (PSMA2:PSMB1:PSMA5:PSMB4:PSMB2:PSMA3:PSMA7:PSMA1:PSMB6:PSMA6:PSMB5:PSMA4:PSMB7:PSMB3:PSMA8:PSMD8:SEM1:PSMD1:PSMC6:PSMC5:PSMC4:PSMC3:PSMC2:PSMC1:PSMD7:PSMD6:ADRM1:PSMD4:PSMD3:PSMD2:PSMD14:PSMD13:PSMD12:PSMD9 complex)
118. 20S proteasome catalytic core (p45); 19S regulator (PSMA2:PSMB1:PSMA5:PSMB4:PSMB2:PSMA3:PSMA7:PSMA1:PSMB6:PSMA6:PSMB5:PSMA4:PSMB7:PSMB3:PSMA8:PSMD8:SEM1:PSMD1:PSMC6:PSMC5:PSMC4:PSMC3:PSMC2:PSMC1:PSMD7:PSMD6:ADRM1:PSMD4:PSMD3:PSMD2:PSMD14:PSMD13:PSMD12:PSMD9 complex) leads to ER stress [neuron] (dashed line)
119. ER stress [neuron] leads to CASP12 [neuron] (dashed line)
120. CASP12 [neuron] leads to CASP3 [neuron]
121. Ca²⁺ [neuron] leads to Ca²⁺ [neuron] (catalysed by (PSEN1, PSEN2))
122. Ca²⁺ leads to Ca²⁺ [neuron] (catalysed by CACNA1C (CACNA1C-IT2):CACNA1D:CACNA1F:CACNA1S complex)
123. Ca²⁺ leads to Ca²⁺ [neuron] (catalysed by CHRNA7 [neuron])
124. (beta-amyloid protein 40, beta-amyloid protein 42) leads to MAP3K5 [neuron]
125. CDK5R1 / p35 [neuron] cleaves CDK5R1 / p25 [neuron] (catalysed by (CAPN1, CAPN2))
126. CDK5R1 / p25 [neuron] leads to MAPT {P} [neuron]
127. CDK5 [neuron] leads to MAPT {P} [neuron]
128. (CASP3, CASP7) leads to MAPT {P} [neuron]
129. PSEN1 [neuron] leads to GSK3B [neuron]
130. GSK3B [neuron] inhibits Kinesin 1 (KLC3, KIF5A, KIF5B, KIF5C, KLC1, KLC2 {P at Ser608}, KLC4)
131. AGEs binds RAGE (AGER) [neuron]
132. IL1B leads to Neuronal Injury [neuron] (dashed line)
133. AMBRA1 [neuron] leads to BECN1 {P at Ser30} [neuron]
134. (ATG2A, ATG2B) -- (WIPI1, WIPI2)
135. TNF binds TNFRSF1A
136. TNFRSF1A leads to (EIF2AK2, MAPK8, MAPK9, MAPK10, GPR83, CHUK, IKBKB) (dashed line)
137. (EIF2AK2, MAPK8, MAPK9, MAPK10, GPR83, CHUK, IKBKB) inhibits (IRS2, IRS1 {P at Tyr1179, P at Tyr896, P at Tyr989}, IRS4)
138. (IRS2, IRS1 {P at Tyr1179, P at Tyr896, P at Tyr989}, IRS4) leads to (PIK3CA, PIK3R1, PIK3R2, PIK3CB, PIK3CD, PIK3R3)
139. (PIK3CA, PIK3R1, PIK3R2, PIK3CB, PIK3CD, PIK3R3) leads to PIP3 [neuron]
140. PIP3 [neuron] leads to (AKT1, AKT2, AKT3)
141. Defective insulin signaling [neuron] leads to Synaptic dysfunction [neuron] (dashed line)
142. Synaptic dysfunction [neuron] leads to Impaired memory [neuron] (dashed line)
143. MTOR [neuron] inhibits ULK complex (ULK2:ULK1 {P at Ser638, P at Ser758}:ATG13:ATG101:RB1CC1 complex)
144. ULK complex (ULK2:ULK1 {P at Ser638, P at Ser758}:ATG13:ATG101:RB1CC1 complex) leads to PI3K complex (ATG14:BECN1 {P at Ser30}:BECN2:PIK3R4:NRBF2:PIK3C3 {P at Ser249} complex)
145. PI3K complex (ATG14:BECN1 {P at Ser30}:BECN2:PIK3R4:NRBF2:PIK3C3 {P at Ser249} complex) leads to PI3P [neuron]
146. PI3P [neuron] leads to (WIPI1, WIPI2)
147. INS binds INSR
148. INSR leads to (IRS2, IRS1 {P at Tyr1179, P at Tyr896, P at Tyr989}, IRS4)

Also drawn, without a connecting line: (CSNK2B, CSNK2A1, CSNK2A3, CSNK2A2); (CSNK1A1, CSNK1A1L); Cx II [mitochondria]; Cx III [mitochondria]; Cx V [mitochondria]; AXIN1 [neuron]; APC [neuron]; CSNK1A1L [neuron]; AXIN2 [neuron]; APC2 [neuron]; CSNK1A1 [neuron]

Members (262): IRS2, ATG14, APP, AGER, TNFRSF1A, ATF6, NAE1, SNCA, MAPT, RTN3, APBB1, GAPDH, ADAM10, BACE1, PSENEN, PSEN1, NCSTN, APH1A, IDE, MME, LPL, APOE, LRP1, FAS, FADD, CASP8, HSD17B10, BID, CYCS, CALM1, BAD, CALM2, CALM3, CALML3, CALML5, PPP3CA, PPP3CB, PPP3CC, PPP3R1, PPP3R2, ADAM17, PSEN2, APAF1, CASP9, CASP3, GRIN1, CACNA1C-IT2, GRIN2A, GRIN2B, GRIN2C, GRIN2D, CACNA1D, CACNA1F, CACNA1S, GNAQ, LOC105372522, PLCB2, PLCB3, PLCB4, TNF, IL1B, MAPK1, MAPK3, CASP12, RYR3, ATP2A2, ATP2A1, ATP2A3, EIF2AK3, ERN1, ITPR1, ITPR2, ITPR3, CAPN1, CAPN2, CDK5R1, NOS1, CDK5, CASP7, RTN4, INS, INSR, IRS1, IRS4, PPID, MCU, AKT1, AKT2, AKT3, PIK3CA, PIK3R1, PIK3R2, PIK3CB, PIK3CD, PIK3R3, EIF2AK2, MAPK8, MAPK9, MAPK10, GPR83, CHUK, IKBKB, CHRNA7, CYBB, NOX1, NOX4, NFKB1, RELA, NRAS, KRAS, HRAS, RAF1, ARAF, BRAF, NOS2, IL1A, PTGS2, IL6, CSF1, DKK1, DKK2, DKK4, MTOR, ULK2, ULK1, ATG13, ATG101, RB1CC1, BECN1, BECN2, PIK3R4, NRBF2, PIK3C3, AMBRA1, ATG2A, ATG2B, WIPI1, WIPI2, GSK3B, KLC3, KIF5A, KIF5B, KIF5C, KLC1, KLC2, KLC4, TUBA1B, TUBA3E, TUBA3D, TUBA8, TUBA4A, TUBA3C, TUBA1A, TUBAL3, TUBA1C, TUBB3, TUBB4A, TUBB4B, TUBB, TUBB8, TUBB2B, TUBB2A, TUBB1, TUBB6, WNT3A, WNT7A, WNT11, WNT1, WNT5B, WNT2, WNT2B, WNT6, WNT5A, WNT16, WNT4, WNT3, WNT10B, WNT7B, WNT10A, FZD3, FZD8, LRP5, FZD10, FZD7, SFRP4, FZD1, LRP6, FZD6, FZD5, FZD9, FZD2, DVL3, FRAT1, CSNK1E, DVL2, DVL1, FRAT2, CSNK2B, CSNK2A1, CSNK2A3, CSNK2A2, APC, CSNK1A1, AXIN1, CSNK1A1L, AXIN2, APC2, CTNNB1, EIF2S1, ATF4, DDIT3, TRAF2, MAP3K5, MAP2K7, XBP1, PSMA2, PSMB1, PSMA5, PSMB4, PSMB2, PSMA3, PSMA7, PSMA1, PSMB6, PSMA6, PSMB5, PSMA4, PSMB7, PSMB3, PSMA8, PSMD8, SEM1, PSMD1, PSMC6, PSMC5, PSMC4, PSMC3, PSMC2, PSMC1, PSMD7, PSMD6, ADRM1, PSMD4, PSMD3, PSMD2, PSMD14, PSMD13, PSMD12, PSMD9, PPIF, SLC25A4, SLC25A5, SLC25A6, VDAC1, VDAC2, VDAC3, SLC25A31, CALML4, CALML6, APH1B, MAP2K1, MAP2K2

Compounds: NO (HMDB0003378), Fe²⁺ (HMDB0000692), Hydrogen peroxide (HMDB0003125), AGEs (CHEBI:84123), beta-amyloid protein 40 (CHEBI:64646), Superoxide (CHEBI:18421), IP3 (HMDB0001498), PI3P (CHEBI:17283), Cu⁺ (HMDB0000657), Ca²⁺ (HMDB0000464), ONOO- (HMDB0002179), beta-amyloid protein 42 (CHEBI:64647), PIP3 (HMDB0004249)

Linked pathways: Induction of apoptosis; Apoptosis; Modulation of gene expression; Oxidative phosphorylation; Calcium signaling pathway; Protein oxidation; Wnt signaling pathway; APP processing; DNA damage; Inflammation; Lipid peroxidation
Diagram labels: Legend; Gene mutated in Alzheimer's; Nonamyloidogenic APP processing; Mitochondiral dysfunction; Amyloidogenic APP processing; Calcium overload; Decreased AB clearance; Fragmentation; Neuron; Axonal transport defects; Microglia; Impaired neuronal insulin signaling; Impairment of autophagy
Notes on components:
- ATG14: SOS1; son of sevenless homolog 1 (Drosophila)
- [Calcium signaling pathway]: Added tentative pathway for now, includeing the role of vitamin D in calcium signalling (in depression).
- Cx I: Mitochondrial respiratory chain complex I
- Cx II: Mitochondrial respiratory chain complex II
- Cx III: Mitochondrial respiratory chain complex III
- Cx IV: Mitochondrial respiratory chain complex IV
- Cx V: Mitochondrial proton-transporting ATP synthase complex
- [APP processing]: APP processing refers to the various ways in which the amyloid precursor protein (APP) is processed in the body.
- GPCR: Expected to mean "G protein-coupled receptors (GPCRs)", which is a family of proteins
- NRAS: SOS1; son of sevenless homolog 1 (Drosophila)
- KRAS: SOS1; son of sevenless homolog 1 (Drosophila)
- HRAS: SOS1; son of sevenless homolog 1 (Drosophila)
- RAF1: SOS1; son of sevenless homolog 1 (Drosophila)
- ARAF: SOS1; son of sevenless homolog 1 (Drosophila)
- BRAF: SOS1; son of sevenless homolog 1 (Drosophila)
- DKK1: SOS1; son of sevenless homolog 1 (Drosophila)
- DKK2: SOS1; son of sevenless homolog 1 (Drosophila)
- DKK4: SOS1; son of sevenless homolog 1 (Drosophila)
- MTOR: SOS1; son of sevenless homolog 1 (Drosophila)
- ULK2: SOS1; son of sevenless homolog 1 (Drosophila)
- ULK1 {P at Ser638, P at Ser758}: SOS1; son of sevenless homolog 1 (Drosophila)
- ATG13: SOS1; son of sevenless homolog 1 (Drosophila)
- ATG101: SOS1; son of sevenless homolog 1 (Drosophila)
- RB1CC1: SOS1; son of sevenless homolog 1 (Drosophila)
- BECN1 {P at Ser30}: SOS1; son of sevenless homolog 1 (Drosophila)
- BECN2: SOS1; son of sevenless homolog 1 (Drosophila)
- PIK3R4: SOS1; son of sevenless homolog 1 (Drosophila)
- NRBF2: SOS1; son of sevenless homolog 1 (Drosophila)
- PIK3C3 {P at Ser249}: SOS1; son of sevenless homolog 1 (Drosophila)
- AMBRA1: SOS1; son of sevenless homolog 1 (Drosophila)
- ATG2A: SOS1; son of sevenless homolog 1 (Drosophila)
- ATG2B: SOS1; son of sevenless homolog 1 (Drosophila)
- WIPI1: SOS1; son of sevenless homolog 1 (Drosophila)
- WIPI2: SOS1; son of sevenless homolog 1 (Drosophila)
- PSEN1: SOS1; son of sevenless homolog 1 (Drosophila)
- GSK3B: SOS1; son of sevenless homolog 1 (Drosophila)
- KLC3: SOS1; son of sevenless homolog 1 (Drosophila)
- KIF5A: SOS1; son of sevenless homolog 1 (Drosophila)
- KIF5B: SOS1; son of sevenless homolog 1 (Drosophila)
- KIF5C: SOS1; son of sevenless homolog 1 (Drosophila)
- KLC1: SOS1; son of sevenless homolog 1 (Drosophila)
- KLC2 {P at Ser608}: SOS1; son of sevenless homolog 1 (Drosophila)
- KLC4: SOS1; son of sevenless homolog 1 (Drosophila)
- TUBA1B: SOS1; son of sevenless homolog 1 (Drosophila)
- TUBA3E: SOS1; son of sevenless homolog 1 (Drosophila)
- TUBA3D: SOS1; son of sevenless homolog 1 (Drosophila)
- TUBA8: SOS1; son of sevenless homolog 1 (Drosophila)
- TUBA4A: SOS1; son of sevenless homolog 1 (Drosophila)
- TUBA3C: SOS1; son of sevenless homolog 1 (Drosophila)
- TUBA1A: SOS1; son of sevenless homolog 1 (Drosophila)
- TUBAL3: SOS1; son of sevenless homolog 1 (Drosophila)
- TUBA1C: SOS1; son of sevenless homolog 1 (Drosophila)
- TUBB3: SOS1; son of sevenless homolog 1 (Drosophila)
- TUBB4A: SOS1; son of sevenless homolog 1 (Drosophila)
- TUBB4B: SOS1; son of sevenless homolog 1 (Drosophila)
- TUBB: SOS1; son of sevenless homolog 1 (Drosophila)
- TUBB8: SOS1; son of sevenless homolog 1 (Drosophila)
- TUBB2B: SOS1; son of sevenless homolog 1 (Drosophila)
- TUBB2A: SOS1; son of sevenless homolog 1 (Drosophila)
- TUBB1: SOS1; son of sevenless homolog 1 (Drosophila)
- TUBB6: SOS1; son of sevenless homolog 1 (Drosophila)
- GSK3B: MOUSE:KG38 MOUSE
Literature for components:
- RAGE (AGER): PMID 27313835
- DKK1: PMID 31191253
References:
- Grimson A et al. (2007) MicroRNA targeting specificity in mammals: determinants beyond seed pairing. Mol Cell. PMID 17612493
- Hauptmann S et al. (2006) Mitochondrial dysfunction in sporadic and genetic Alzheimer's disease. Exp Gerontol. PMID 16677790
- Yang Z et al. (2011) MicroRNA hsa-miR-138 inhibits adipogenic differentiation of human adipose tissue-derived mesenchymal stem cells through adenovirus EID-1. Stem Cells Dev. PMID 20486779
- Palomer E et al. (2019) Wnt Signaling Deregulation in the Aging and Alzheimer's Brain. Front Cell Neurosci. PMID 31191253
- Avila J (2006) Tau phosphorylation and aggregation in Alzheimer's disease pathology. FEBS Lett. PMID 16529745
- Gandy S (2005) The role of cerebral amyloid beta accumulation in common forms of Alzheimer disease. J Clin Invest. PMID 15864339
- Strickland MR et al. (2019) Dr. Jekyll and Mr. Hyde: ApoE explains opposing effects of neuronal LRP1. J Clin Invest. PMID 30741722
- Delay C et al. (2012) MicroRNAs in Alzheimer's disease. Neurobiol Dis. PMID 22285895
- Vallée A et al. (2016) Alzheimer Disease: Crosstalk between the Canonical Wnt/Beta-Catenin Pathway and PPARs Alpha and Gamma. Front Neurosci. PMID 27807401
- Abdelmohsen K et al. (2010) miR-375 inhibits differentiation of neurites by lowering HuD levels. Mol Cell Biol. PMID 20584986
- Terao M et al. (2011) Induction of miR-21 by retinoic acid in estrogen receptor-positive breast carcinoma cells: biological correlates and molecular targets. J Biol Chem. PMID 21131358
- Parihar MS et al. (2004) Alzheimer's disease pathogenesis and therapeutic interventions. J Clin Neurosci. PMID 15177383
- Mattson MP (2004) Pathways towards and away from Alzheimer's disease. Nature. PMID 15295589
- Wasser CR et al. (2017) Reelin: Neurodevelopmental Architect and Homeostatic Regulator of Excitatory Synapses. J Biol Chem. PMID 27994051
- Katayama T et al. (2004) Induction of neuronal death by ER stress in Alzheimer's disease. J Chem Neuroanat. PMID 15363492
- Dickson DW (2004) Apoptotic mechanisms in Alzheimer neurofibrillary degeneration: cause or effect? J Clin Invest. PMID 15232608
- Vargas LM et al. (2018) Amyloid-β oligomers synaptotoxicity: The emerging role of EphA4/c-Abl signaling in Alzheimer's disease. Biochim Biophys Acta Mol Basis Dis. PMID 29378302
- Shen Y et al. (2006) Distinct destructive signal pathways of neuronal death in Alzheimer's disease. Trends Mol Med. PMID 17055782
- Popugaeva E et al. (2018) Dysregulation of Intracellular Calcium Signaling in Alzheimer's Disease. Antioxid Redox Signal. PMID 29890840
- Tian S et al. (2010) MicroRNA-1285 inhibits the expression of p53 by directly targeting its 3' untranslated region. Biochem Biophys Res Commun. PMID 20417621
- Bojarski L et al. (2008) Calcium dysregulation in Alzheimer's disease. Neurochem Int. PMID 18035450
- Chan XH et al. (2012) Targeting glioma stem cells by functional inhibition of a prosurvival oncomiR-138 in malignant gliomas. Cell Rep. PMID 22921398
- Takuma K et al. (2005) Mitochondrial dysfunction, endoplasmic reticulum stress, and apoptosis in Alzheimer's disease. J Pharmacol Sci. PMID 15750290
- Reese LC et al. (2008) Selective induction of calcineurin activity and signaling by oligomeric amyloid beta. Aging Cell. PMID 18782350
- Sushma et al. (2019) Role of GPCR signaling and calcium dysregulation in Alzheimer's disease. Mol Cell Neurosci. PMID 31655116
- Zhou X et al. (2010) Downregulation of miR-21 inhibits EGFR pathway and suppresses the growth of human glioblastoma cells independent of PTEN status. Lab Invest. PMID 20048743
- Burgos K et al. (2014) Profiles of extracellular miRNA in cerebrospinal fluid and serum from patients with Alzheimer's and Parkinson's diseases correlate with disease status and features of pathology. PLoS One. PMID 24797360
- Papagiannakopoulos T et al. (2008) MicroRNA-21 targets a network of key tumor-suppressive pathways in glioblastoma cells. Cancer Res. PMID 18829576
- Lee MS et al. (2000) Neurotoxicity induces cleavage of p35 to p25 by calpain. Nature. PMID 10830966
- Bezprozvanny I et al. (2008) Neuronal calcium mishandling and the pathogenesis of Alzheimer's disease. Trends Neurosci. PMID 18675468
- Small DH et al. (2001) Alzheimer's disease and Abeta toxicity: from top to bottom. Nat Rev Neurosci. PMID 11484003
- Hébert SS et al. (2008) Loss of microRNA cluster miR-29a/b-1 in sporadic Alzheimer's disease correlates with increased BACE1/beta-secretase expression. Proc Natl Acad Sci U S A. PMID 18434550
- Piras S et al. (2016) RAGE Expression and ROS Generation in Neurons: Differentiation versus Damage. Oxid Med Cell Longev. PMID 27313835
- Lane-Donovan C et al. (2017) ApoE, ApoE Receptors, and the Synapse in Alzheimer's Disease. Trends Endocrinol Metab. PMID 28057414
- Wu H et al. (2013) Regulation of microtubule-associated protein tau (MAPT) by miR-34c-5p determines the chemosensitivity of gastric cancer to paclitaxel. Cancer Chemother Pharmacol. PMID 23423488
- Ivins KJ et al. (1999) Neuronal apoptosis induced by beta-amyloid is mediated by caspase-8. Neurobiol Dis. PMID 10527810
- Cowburn RF et al. (2007) Presenilin-mediated signal transduction. Physiol Behav. PMID 17568632
- Hölscher C (1998) Possible causes of Alzheimer's disease: amyloid fragments, free radicals, and calcium homeostasis. Neurobiol Dis. PMID 9848086